Biosynthesis of myxoprincomide-c506 in Myxococcus xanthus DK 1622

Organism: Myxococcus xanthus DK 1622 (NCBI taxon 246197)
Biosynthetic class: NRPS, Type I (thioesterases mxp (Type I); release by hydrolysis); PKS, Type I
Locus: CP000113.1, positions 4498820-4546737. Evidence linking the locus to the compound: Knock-out studies
Annotation: completeness complete, quality questionable.

Compounds
- myxoprincomide-c506: C45H74N10O16, 1010.5284 Da; SMILES CNC(CO)C(=O)NC(CC(C)C)C(=O)NC(C(O)(C)C)C(=O)NC(CO)C(=O)NC(C(C)C)C(=O)C(=O)NC(CO)C(=O)NC(CC1=CC=C(O)C=C1)C(=O)NC(CCCN)CC(=O)NC(C)C(=O)O; bioactivity: predation; database ids npatlas:NPA010895

Genes, in cluster order
- MXAN_3778 (ABF85909.1; 772 aa, + strand): DnaK family protein
- mxp (MXAN_3779, ABF87031.1; 14274 aa, + strand): non-ribosomal peptide synthetase/polyketide synthase. role: scaffold biosynthesis (shown by knock-out); domain order CAL_domain - PKS_PP - Condensation_LCL - AMP-binding - nMT - PCP - Condensation_LCL - AMP-binding - PCP - Condensation_LCL - AMP-binding - PCP - Condensation_LCL - AMP-binding - PCP - Condensation_LCL - AMP-binding - PCP - PKS_KS(Hybrid-KS) - PKS_AT - PKS_DHt - PCP - Condensation_LCL - A-OX - Condensation_LCL - AMP-binding - PCP - Condensation_LCL - AMP-binding - PCP - Condensation_LCL - AMP-binding - PCP - Condensation_LCL - AMP-binding - PCP - Condensation_LCL - AMP-binding - PCP - Thioesterase
- MXAN_3780 (ABF87987.1; 881 aa, - strand): patatin-like phospholipase family protein

Assembly line
Module 1 on mxp (NRPS type1): condensation (LCL) - adenylation selecting serine [Structure-based inference [doi:10.1002/anie.201106305]] - methyltransferase
Module 2 on mxp (NRPS type1): condensation (LCL) - adenylation selecting leucine [Structure-based inference [doi:10.1002/anie.201106305]]
Module 3 on mxp (NRPS type1): condensation (LCL) - adenylation selecting 3-hydroxyvaline [Structure-based inference]
Module 4 on mxp (NRPS type1): condensation (LCL) - adenylation selecting serine [Structure-based inference [doi:10.1002/anie.201106305]]
Module 5 on mxp (NRPS type1): condensation (LCL) - adenylation selecting valine [Structure-based inference [doi:10.1002/anie.201106305]]
Module 6 on mxp (PKS modular): ketosynthase - acyltransferase - ACP
Module 8 on mxp (NRPS type1): condensation (LCL) - adenylation selecting serine [Structure-based inference [doi:10.1002/anie.201106305]]
Module 9 on mxp (NRPS type1): condensation (LCL) - adenylation selecting tyrosine [Structure-based inference [doi:10.1002/anie.201106305]]
Module 10 on mxp (NRPS type1): condensation (LCL) - adenylation selecting beta-lysine [Structure-based inference [doi:10.1002/anie.201106305]]
Module 12 on mxp (NRPS type1): condensation (LCL) - adenylation selecting alanine [Structure-based inference [doi:10.1002/anie.201106305]]

References: PMID 22162209, doi:10.1002/anie.201106305